Putative transferase (carnitine operon protein CaiE, caiE, UniProt P39206)

Organism: Escherichia coli K-12

Reactions it takes part in:
carnitine operon protein CaiE => Putative transferase

Function:
Overproduction of CaiE stimulates the activity of CaiB and CaiD.